Pathway: protoporphyrin-IX biosynthesis
Organism: Rippkaea orientalis (strain PCC 8801 / RF-1) (Cyanothece sp. (strain PCC 8801))

Class: Porphyrin-containing compound metabolism

Sub-pathway: 5-aminolevulinate from L-glutamyl-tRNA(Glu)
Step 1 of 2: Glutamyl-tRNA reductase, gene hemA (PCC8801_3645), UniProt B7K1R5, EC 1.2.1.70
  (S)-4-amino-5-oxopentanoate + tRNA(Glu) + NADP(+) = L-glutamyl-tRNA(Glu) + NADPH + H(+) [RHEA:12344]
  Function: Catalyzes the NADPH-dependent reduction of glutamyl-tRNA(Glu) to glutamate 1-semialdehyde (GSA).
  Evidence for the pathway: by sequence model
Step 2 of 2: Glutamate-1-semialdehyde 2,1-aminomutase, gene hemL (PCC8801_2361), UniProt B7K2I1, EC 5.4.3.8
  (S)-4-amino-5-oxopentanoate = 5-aminolevulinate [RHEA:14265]
  Cofactors: pyridoxal 5'-phosphate
  Location: Cytoplasm
  Evidence for the pathway: by sequence model
